A compound

[Properties]
  Formula: C6H7NO2
  Exact mass: 125.0477
  Mol weight: 125.13

[Reactions]
  3-Hydroxyaminophenol <=> this compound (R09284, EC 5.4.4.3)
  this compound + H2O <=> Benzene-1,2,4-triol + Ammonia (R09285)

[Pathways]
  Aminobenzoate degradation (map00627)
  Microbial metabolism in diverse environments (map01120)

This compound is 4-Aminocatechol.
KEGG compound C18351
Also called: 4-Amino-1,2-benzenediol; 3,4-Dihydroxyaniline

[Cross-references]
  CAS: 13047-04-6
  PubChem: 124489025
